Organism: Halalkalibacterium halodurans (strain ATCC BAA-125 / DSM 18197 / FERM 7344 / JCM 9153 / C-125) (Bacillus halodurans)

Member: Thymidylate synthase, gene thyA (BH3451), UniProt Q9K7B5, EC 2.1.1.45
  dUMP + (6R)-5,10-methylene-5,6,7,8-tetrahydrofolate = 7,8-dihydrofolate + dTMP [RHEA:12104]
  Location: Cytoplasm
  Function: Catalyzes the reductive methylation of 2'-deoxyuridine-5'-monophosphate (dUMP) to 2'-deoxythymidine-5'-monophosphate (dTMP) while utilizing 5,10-methylenetetrahydrofolate (mTHF) as the methyl donor and reductant in the reaction, yielding dihydrofolate (DHF) as a by-product. This enzymatic reaction provides an intracellular de novo source of dTMP, an essential precursor for DNA biosynthesis.
  Evidence for the pathway: by sequence model

Pathway: dTTP biosynthesis (pyrimidine metabolism) in Halalkalibacterium halodurans (strain ATCC BAA-125 / DSM 18197 / FERM 7344 / JCM 9153 / C-125) (Bacillus halodurans).
